thiamine diphosphate biosynthesis II (Bacillus)

Organisms with evidence: Bacillus subtilis subsp. subtilis str. 168, Escherichia coli str. K-12 substr. MG1655
Source: MetaCyc

Identifier: PWY-6893
Synonyms: vitamin B1 biosynthesis II; thiamin diphosphate biosynthesis II (Bacillus)
Pathway class: Thiamine Diphosphate Biosynthesis
Part of: superpathway of thiamine diphosphate biosynthesis II
Expected taxonomic range: Archaea; Bacteria
Key reactions: thiazole tautomerase

Steps:
1. 2-(2-carboxy-4-methylthiazol-5-yl)ethyl phosphate + 4-amino-2-methyl-5-(diphosphooxymethyl)pyrimidine + 2 H+ => thiamine phosphate + CO2 + diphosphate (EC 2.5.1.3; RXN-12610)
   enzyme: thiamine phosphate synthase, encoded by thiE
   enzyme: thiamine-phosphate diphosphorylase [Bacillus subtilis], encoded by thiE (BSU38290)
2. thiamine phosphate + ATP => thiamine diphosphate + ADP (EC 2.7.4.16; THI-P-KIN-RXN)
   enzyme: thiamine-monophosphate kinase [Bacillus subtilis], encoded by thiL (BSU05900)
   enzyme: thiamine monophosphate kinase [Escherichia coli], encoded by thiL (b0417); cofactors: Mg2+; activated by Rb+ (allosteric), ammonium, K+; inhibited by ADP, AMP (noncompetitive), pyrithiamine phosphate (competitive), diphosphate, EDTA, N-ethylmaleimide, p-chloromercuribenzoate; located in cytosol

Genes (2): thiE, thiL
